ZNF791: pathway-derived functional interactions
Reactome functional interaction network. Organism: Homo sapiens.

- ZNF791 is acted on by [expression control] SPI1.